MNXR194260: reaction in the MetaNetX namespace

Reaction: 8 AH2 + 2,3-bis-O-(geranylgeranyl)-sn-glycerol 1-phosphate = 2,3-bis-O-(phytanyl)-sn-glycerol 1-phosphate + 8 A
Not balanced or not checked.
Compounds:
- AH2 (MNXM1105763; chebi:17499), H4*, charge 0, SMILES [H][*]([H])([H])[H]
- 2,3-bis-O-(geranylgeranyl)-sn-glycerol 1-phosphate (MNXM741317; chebi:58837), C43H71O6P, charge -2, SMILES CC(C)=CCC/C(C)=C/CC/C(C)=C/CC/C(C)=C/COC[C@@H](COP(=O)([O-])[O-])OC/C=C(\C)CC/C=C(\C)CC/C=C(\C)CCC=C(C)C
- 2,3-bis-O-(phytanyl)-sn-glycerol 1-phosphate (MNXM145628; chebi:73125), C43H87O6P, charge -2, SMILES CC(C)CCC[C@@H](C)CCC[C@@H](C)CCC[C@@H](C)CCOC[C@@H](COP(=O)([O-])[O-])OCC[C@H](C)CCC[C@H](C)CCC[C@H](C)CCCC(C)C
- A (MNXM35; chebi:13193), H4*, charge 0, SMILES [H][*]([H])([H])[H]

The same reaction in each source database:
- Rhea 64368: 2,3-bis-O-(phytanyl)-sn-glycerol 1-phosphate + 8 A = 2,3-bis-O-(geranylgeranyl)-sn-glycerol 1-phosphate + 8 AH2
